# RSC chromatin remodelling complex
Organism: Schizosaccharomyces pombe 972h-
Complex Portal accession: CPX-6363

Member of the SWI/SNF family of ATP-dependent chromatin remodelers with a role in contributing to the integrity of centromeric DNA. The RSC complex is generally recruited to RNA polymerase III promoters and is specifically recruited to RNA polymerase II promoters by transcriptional activators and repressors where it is responsible for the transfer of a histone octamer from a nucleosome core particle to naked DNA. The reaction requires ATP and involves an activated RSC-nucleosome intermediate. The remodeling reaction also involves DNA translocation, DNA twist and conformational change. As a reconfigurer of centromeric and flanking nucleosomes, the RSC complex is required both for proper kinetochore function in chromosome segregation and, potentially, for organization of the cellular cytoskeleton. It is also involved in non-homologous end joining.

Gene Ontology: ATPase-dependent chromatin remodeler activity (GO:0140658); RSC-type complex (GO:0016586); chromatin remodeling (GO:0006338); chromatin binding (GO:0003682); chromatin (GO:0000785)

Components:
1. ssr1 (SWI/SNF and RSC complexes subunit ssr1, UniProt O13788)
2. ssr2 (SWI/SNF and RSC complexes subunit ssr2, UniProt O14470)
3. rsc1 (Chromatin structure-remodeling complex subunit rsc1, UniProt O74964)
4. rsc7 (Chromatin structure-remodeling complex subunit rsc7, UniProt O94522)
5. arp42 (SWI/SNF and RSC complexes subunit arp42, UniProt Q09849)
6. rsc4 (Chromatin structure-remodeling complex subunit rsc4, UniProt Q09948)
7. rsc58 (Chromatin structure-remodeling complex subunit rsc58, UniProt Q10412)
8. ssr3 (SWI/SNF and RSC complexes subunit ssr3, UniProt Q9P7S3)
9. rsc9 (Chromatin structure-remodeling complex subunit rsc9, UniProt Q9P7W8)
10. ssr4 (SWI/SNF and RSC complexes subunit ssr4, UniProt Q9P7Y0)
11. sfh1 (Chromatin structure-remodeling complex subunit sfh1, UniProt Q9USM3)
12. snf21 (Chromatin structure-remodeling complex subunit snf21, UniProt Q9UTN6)
13. arp9 (SWI/SNF and RSC complexes subunit arp9, UniProt Q9UTQ7)

EC: 3.6.4
Evidence: physical interaction evidence used in manual assertion (ECO:0000353); intact:EBI-15716182
References: PMID 18622392